Reaction: 2 reduced [adrenodoxin] (MNXM1091352) + calcidiol (MNXM1371240) + O2 (MNXM735438) = 2 oxidized [adrenodoxin] (MNXM1091353) + calcitriol (MNXM1370932) + H2O (WATER)
Not balanced or not checked.

The same reaction in each source database:
- Rhea: calcidiol + 2 reduced [adrenodoxin] + O2 + 2 H(+) = calcitriol + 2 oxidized [adrenodoxin] + H2O

Names: calcidiol 1-monooxygenase
EC numbers: 1.14.15.18 (calcidiol 1-monooxygenase)
Source identifiers: Rhea 20573
MetaNetX MNXR166099
